Galactose metabolism in Shigella boydii serotype 18 (strain CDC 3083-94 / BS512)

Class: Carbohydrate metabolism

Member: Galactokinase, gene galK (SbBS512_E0678), UniProt B2TUY8, EC 2.7.1.6
  alpha-D-galactose + ATP = alpha-D-galactose 1-phosphate + ADP + H(+) [RHEA:13553]
  Location: Cytoplasm
  Evidence for the pathway: by sequence model
